CASP3 (Homo sapiens): relations recorded in Comparative Toxicogenomics Database (part 4 of 4)
Pathway Commons computed the links between genes from records about chemicals. Many just mean that two genes share a chemical or a treatment in the cited papers.

CASP3 is affected by ginkgolide B [PMID 19464278, 26775663]; ginsenoside [PMID 30965081]; ginsenoside Rb1 [PMID 19781563]; ginsenoside Re [PMID 25523949, 29467000]; ginsenoside Rg1 [PMID 24386346, 34783124]; glabridin [PMID 36029289]; gliclazide [PMID 18088078, 33652124]; glimepiride [PMID 33652124]; glucoside [PMID 33422634]; glutathione [PMID 12140745, 14660655, 17640567, 18594523, 21300145, 24036456]; glyburide [PMID 33652124]; glycochenodeoxycholic acid [PMID 12873810, 15767249, 16322111, 19837105, 20020783, 23300732 and 1 more]; glycyrrhizinic acid [PMID 35844403]; gold molecular entity [PMID 20209498]; gossypetin [PMID 25622137]; gossypin [PMID 30536456]; gossypol [PMID 18840529, 19825521]; graphite [PMID 25446327]; griseofulvin [PMID 23329179]; guaiazulene [PMID 20854889]; guanidines [PMID 23147571]; guggulsterone [PMID 17475222]; harmalol [PMID 27590872]; harman [PMID 35985368]; helenalin [PMID 16024638].
CASP3 is affected by hemin [PMID 27815112]; heparin [PMID 16556679]; heptachlor [PMID 15064155, 26139245]; herbicide [PMID 19105591, 19539684, 22337346, 24719846]; hesperetin [PMID 15975156, 22142698, 31153982, 37487865]; heterocyclic compound [PMID 19014919]; hexachlorocyclohexane [PMID 15064155, 26139245]; hexadecanoic acid [PMID 17194744, 22700542, 24451382, 32369900, 32730863, 33736254 and 1 more]; homocysteine [PMID 16715183, 19343037, 20305681, 21237187, 29250709, 31721048 and 1 more]; homoeriodictyol [PMID 29902531]; hyaluronic acid [PMID 17879260]; hydrazone [PMID 22056764, 30843494]; hydrogen chloride [PMID 15046208]; hydrogen peroxide [PMID 9989825, 10936186, 11181820, 11329530, 12177198, 12472888 and 102 more]; hydrogen sulfide [PMID 26422756]; hydrolysable tannin [PMID 19490839]; hydroquinone [PMID 15452088, 15777082, 15816534, 20946948, 22302391, 22960397 and 12 more]; hydroxamic acid [PMID 27163855]; hydroxychloroquine [PMID 12813466, 16734620]; hydroxytyrosol [PMID 21777647]; hydroxyurea [PMID 10697531, 16005713, 17653085, 23696560, 29228353, 31597699]; hyperforin [PMID 30481499, 32485087]; hypoxanthine [PMID 21396949]; icariside II [PMID 19289254, 22687635]; idarubicin [PMID 17965967, 18438337].
CASP3 is affected by ifosfamide; imatinib methanesulfonate [PMID 12135670, 12231544, 17915318, 23994742, 26008977, 28315715 and 3 more]; imipramine [PMID 10487422, 22700542]; imiquimod [PMID 12902443, 20033192]; indirubin [PMID 25789073]; indole-3-methanol [PMID 16082211, 20335513, 29992829]; indometacin [PMID 10192188, 11005569, 11043455, 11532860, 12485869, 15265368 and 15 more]; inuviscolide [PMID 17919456]; iohexol [PMID 36207783]; ionomycin [PMID 12165276, 29803841]; irigenin [PMID 34600870]; irinotecan [PMID 11751522, 16080519, 16432164, 18182997, 22898888, 30612311]; iron dextran [PMID 32135237]; iron molecular entity [PMID 28483490]; iron(2+) sulfate (anhydrous) [PMID 17879260, 33554279]; isatin [PMID 17327230]; isoalantolactone [PMID 29800641]; isoflurane [PMID 15915027, 17287498, 18349187, 25597859]; isoliquiritigenin [PMID 15729620, 16158945, 23747687, 25094029]; isomenthone [PMID 22796318]; isoniazide [PMID 20433247, 28556920, 31332904]; isoprenaline [PMID 17136323]; isoquercitrin [PMID 30597948]; isorhamnetin [PMID 22992727]; isotretinoin [PMID 16109544, 16135400, 16157052, 16575387, 16909596, 18652567 and 1 more].
CASP3 is affected by isovitexin 8-C-beta-glucoside [PMID 21803027, 29849451, 30099686, 30496626]; ivermectin [PMID 32959892]; jaceosidin [PMID 27729209]; juglone [PMID 29992683, 31916655]; kaempferol [PMID 16014620, 16118406, 18331776, 18937077, 19028473, 19397994 and 1 more]; kahweol [PMID 30205135, 31306736]; kainic acid; kenpaullone [PMID 21296133]; ketamine [PMID 17920787, 19001360, 24646706, 33536391, 36907275]; ketoconazole [PMID 17936189, 19631732]; kresoxim-methyl [PMID 30818834]; kurarinol [PMID 24997323]; lansoprazole [PMID 12530016]; lapatinib [PMID 29387217, 32890875, 37788138]; latrunculin A [PMID 16723733]; lead diacetate [PMID 22033380, 23318731, 26498409, 26542248, 27236077, 32116774]; lead(0) [PMID 29115570, 30738203, 33242459, 35300571, 37397918]; lead(II) chloride [PMID 24419708]; leptophos [PMID 15064155]; leuprolide [PMID 15965100]; levofloxacin [PMID 30876886]; licoricidin [PMID 29782821, 37013980]; lidocaine [PMID 17585225, 20194319, 21047305]; lificiguat [PMID 19481069]; limonin [PMID 31702096].
CASP3 is affected by linalool [PMID 26703569, 28567457]; linsidomine [PMID 12880480, 15686499, 16291239, 19038279, 23174672]; lipopolysaccharide [PMID 9755104, 12665479, 12878042, 15454145, 16567187, 17929310 and 31 more]; liquiritigenin [PMID 25106122]; liraglutide [PMID 31173752]; lithium chloride [PMID 19101580, 21296133, 28343033, 28886972]; lithocholic acid [PMID 19054763, 23627780]; litreol [PMID 19007765]; lonafarnib [PMID 16118318]; lonidamine [PMID 20605902, 21889928]; loratadine [PMID 20570632, 22700542]; lovastatin [PMID 11720884, 12933658, 15180944, 15705602, 18034278, 18766339 and 1 more]; lupeol [PMID 30506710]; luteolin [PMID 16140950, 16860978, 18331776, 19397994, 21074525, 21601631 and 7 more]; luteolin 7-O-beta-D-glucoside [PMID 31157476, 31381935, 34165247]; lycopene [PMID 17051425]; lysophosphatidylcholine [PMID 34293432]; lysophosphatidylethanolamine analog [PMID 25125499]; magnesium oxide [PMID 27920530]; malathion [PMID 30769050, 35274200]; malic acid [PMID 24732427]; malvidin [PMID 15964118]; mancozeb [PMID 22824503]; maneb [PMID 22824503, 34897981]; manganese(II) chloride [PMID 16787641, 17483122, 18178165, 19815061, 23764342, 24464479 and 5 more].
CASP3 is affected by mangiferin [PMID 21547680, 26996543, 37455591]; manumycin A [PMID 14625852, 19409983]; masoprocol [PMID 10653524, 11470254, 15034932, 17645780, 18645000, 19503098 and 1 more]; mebendazole [PMID 37473966]; mechlorethamine [PMID 16738803, 23649643]; meglumine amidotrizoate [PMID 17173243, 31173751]; melamine [PMID 22915474]; melatonin [PMID 12880480, 15800915, 16291239, 16879318, 19012662, 19552762 and 8 more]; melittin [PMID 21456063, 22027265, 29387245, 34375656]; meloxicam [PMID 19709125, 35920412]; melphalan [PMID 16951922]; memantine [PMID 17996985, 19959636, 20347921, 29226720]; menadione [PMID 19082730, 29141199]; menaquinone [PMID 24273890, 29432837]; mephedrone [PMID 32382956]; mercury dibromide [PMID 26272509]; mercury dichloride [PMID 12504520, 12505371, 15050407, 15150681, 15585371, 16273840 and 8 more]; metformin [PMID 15531508, 21388661, 21906609, 29117515, 35199402, 35350904]; methamphetamine [PMID 12050851, 12391261, 19442829, 25127757, 25523949, 26524635 and 11 more]; methimazole [PMID 17403546, 29990518, 30047161]; methiocarb [PMID 15064155]; methotrexate [PMID 18483502, 23406595, 23799623, 23836430, 24935781, 25330300 and 4 more]; methoxsalen [PMID 22743290, 22796345, 23907605]; methoxyacetic acid [PMID 15103026, 18486176, 26006246]; methoxychlor [PMID 14975756, 26139245].
CASP3 is affected by methyl 4alpha-methylergost-8,24(28)-diene-3,11-dion-26-oate [PMID 20557081]; methyl caffeate [PMID 26415618]; methylarsonic acid [PMID 23192986]; methylarsonous acid [PMID 17520061, 19167414, 19465042, 20045430, 22015448, 29774349]; methylcobalamin [PMID 21237187]; methylglyoxal [PMID 18565324, 21793156, 25933243, 26577515, 31254498, 33930484]; methylisothiazolinone [PMID 29110394]; methylmercury chloride [PMID 26272509, 27667695, 34328791, 35678294]; methylmercury compound [PMID 15150681, 16918248, 18597911, 20153410, 21300091, 21549813 and 7 more]; methylparaben [PMID 28382686, 31745603]; metipranolol [PMID 16799065]; metiram [PMID 32800223]; metoprolol [PMID 19106745]; mevalonic acid [PMID 15949312, 16470222, 16698853, 17428261, 18339080, 20427495 and 1 more]; miconazole [PMID 32981224]; microcystin-LR [PMID 21684301, 22539157, 23891578, 28414124, 31157505, 32142839 and 3 more]; midostaurin [PMID 20570632]; mifepristone [PMID 12645856, 16525653, 17070682, 22736252, 30217652]; minocycline [PMID 12930891, 14588118, 15159491, 15304547, 17872917]; mitomycin C [PMID 10960761, 15120327, 15905168, 16019139, 16186332, 17021654 and 4 more]; mitoxantrone [PMID 8840993, 12948851, 16215684, 22700542, 32894303]; molybdenum atom [PMID 26391003]; momelotinib [PMID 27470402]; monensin A [PMID 20799912]; mono(2-ethylhexyl) phthalate [PMID 12927354, 19165384, 19720108, 23360888, 24706461, 33159713 and 3 more].
CASP3 is affected by monobenzyl phthalate [PMID 28571686, 35861251]; monoethyl phthalate [PMID 35861251]; montelukast [PMID 14633444]; morin [PMID 24726691]; morphine [PMID 10534122, 11590188, 17542780, 19070643, 19292871, 20600172 and 2 more]; morphinone [PMID 17094451]; morusin [PMID 33035517]; motexafin gadolinium [PMID 16357179]; mycophenolic acid [PMID 16059982, 16505121, 17175248, 21396949, 35321622]; myo-inositol hexakisphosphate [PMID 11329530, 12540492, 14766669]; myricetin [PMID 15748703, 19397994, 29698783]; myricitrin [PMID 23639522]; myriocin [PMID 15596715, 16818650]; myristicin [PMID 24792648, 29174417]; n-propyl gallate [PMID 16756374]; nafcillin [PMID 30876886]; naphthalene [PMID 28803881]; naphthoquinone [PMID 20695460, 23811387]; naringin [PMID 22847135, 28422390]; navitoclax [PMID 21562047, 21652541, 38258067]; nebivolol [PMID 19330906]; nefazodone [PMID 22700542, 27288927]; nelfinavir [PMID 20105315]; neocuproine [PMID 29803612]; neoxanthin [PMID 17186379].
CASP3 is affected by nerolidol [PMID 35357761]; nevadensin [PMID 34635930]; nickel atom [PMID 20577783, 21376802, 23638002, 23776134, 24068677, 24840272 and 4 more]; nickel dichloride [PMID 21828359, 21843586, 22172632, 23566959, 24184595, 26378417 and 4 more]; nickel ferrite [PMID 21382431, 25966046]; nickel sulfate [PMID 20493934, 34612572, 35499276]; niclosamide [PMID 20215516, 21871175, 24750999, 25174399, 25634333, 25988281 and 7 more]; nicotinamide [PMID 24962570, 26712469]; nifedipine [PMID 36207783]; nilotinib [PMID 23707608, 23883479, 26549707]; nimesulide [PMID 19360361, 21176579, 21745461, 24136188]; nimetazepam; nimodipine [PMID 22700542]; nimustine [PMID 26418950]; nitrazepam; nitric oxide [PMID 9388267, 9706149, 9755104, 10222263, 10811113, 10828028 and 5 more]; nitrogen oxide [PMID 16041517]; nitroglycerin [PMID 12105852, 17322376]; nitroprusside [PMID 15708893, 16374551, 18311796, 20559625, 22178905, 22543296 and 3 more]; nobiletin [PMID 33058988]; nocodazole [PMID 21903591, 28412508, 31597699]; nortriptyline [PMID 22700542]; ochratoxin A [PMID 12700408, 15056805, 17316727, 19367635, 19562491, 19815060 and 14 more]; octreotide [PMID 16601281]; okadaic acid [PMID 11099166, 16954443, 19084044, 23288922, 23335626, 24954032 and 2 more].
CASP3 is affected by olaparib [PMID 25531448, 26544897, 35396826]; oleamide [PMID 23747833]; oleandrin [PMID 24172227]; oleanolic acid [PMID 20005942, 20726234, 22678527, 26612655, 31306688, 33465424 and 2 more]; oleic acid [PMID 32369900, 36273635]; oligopeptide [PMID 24875536]; oltipraz [PMID 33959992]; omacetaxine mepesuccinate [PMID 23980369, 31726078]; omipalisib [PMID 36125241]; organometallic compound [PMID 17210701, 18760261, 21194614, 21501578, 24781711, 24905917 and 2 more]; organoplatinum compound [PMID 15603970]; organoselenium compound [PMID 24905917]; organotin compound [PMID 32525019]; oridonin [PMID 16019488]; orlistat [PMID 17283163, 20805790, 21723078]; osimertinib [PMID 28237877, 31916386]; osthole [PMID 29319219, 31870840]; ouabain [PMID 11435898, 17096883, 18247327, 20435043, 31436044]; oxalic acid [PMID 37414240]; oxaliplatin [PMID 19728331, 20708607, 30254294]; oxidopamine [PMID 18201823, 18675900, 19443200, 19780897, 19781563, 20040370 and 12 more]; oxybuprocaine [PMID 27590991]; ozone [PMID 35430440, 35936665]; p-chloromercuribenzoic acid [PMID 26272509]; p-cresol [PMID 25668154].
CASP3 is affected by paclitaxel [PMID 9818034, 10075725, 10430095, 10516758, 10733772, 10822281 and 44 more]; palbociclib [PMID 22302033, 22751436, 23676220, 27099147]; palmitoyl glycerol [PMID 37466199]; pamidronate [PMID 15346059, 16298452]; panobinostat [PMID 22923501]; paracetamol [PMID 12005112, 12540782, 14725611, 14747384, 17245372, 19922764 and 13 more]; paraoxon [PMID 11032765, 17561261]; paraquat [PMID 11369509, 16310883, 17018646, 17215068, 17324951, 17341480 and 52 more]; parathion [PMID 11032765, 36058312]; paroxetine [PMID 17174998]; patulin [PMID 19000704, 25577197, 26095701, 33577942]; pefloxacin [PMID 29275239]; pendimethalin [PMID 15064155]; pentachlorophenol [PMID 19766705, 30590774, 30905860]; pentetic acid [PMID 17169355]; pepstatin A [PMID 26853465, 31226464]; perfluorooctane-1-sulfonic acid [PMID 21115943, 21467747, 22976841, 24616003, 26844784, 27413105 and 6 more]; perfluorooctanoic acid [PMID 29601859, 32971237, 34765786, 35066053, 37044272]; perifosine [PMID 15781658, 25416439]; peroxynitrous acid [PMID 9441900, 19188863]; phenanthrene [PMID 28803881]; phenethyl caffeate [PMID 32125059]; phenethyl isothiocyanate [PMID 16054126]; phenobarbital [PMID 19159669]; phenol [PMID 23776099].
CASP3 is affected by phentolamine [PMID 22700542]; phenylarsine oxide [PMID 10515888, 19465042]; phenylephrine [PMID 31605733]; phenylmercury acetate [PMID 26272509]; phenylmethanesulfonyl fluoride [PMID 11032765]; phloretin [PMID 34896434]; phloroglucinol [PMID 22796323, 23178381]; phorbol 13-acetate 12-myristate [PMID 11139146, 12165276, 14610070, 17309078, 19631781, 24073338 and 1 more]; phosphatidylcholine(1+) [PMID 21695227]; phylloquinone [PMID 20301194]; phytosphingosine [PMID 17237268, 36334778, 37956922]; picolinic acid [PMID 19853652]; picoxystrobin [PMID 30818834]; pinostrobin [PMID 37164308, 37208425]; piperazine [PMID 28874085]; piperine [PMID 28341137, 30935902, 37244399]; platycodin D [PMID 16631160, 18804340, 20412017, 23236765, 24048756, 25532840 and 3 more]; podophyllotoxin [PMID 21916509, 33722735]; poly(I:C) [PMID 19563882, 21418039]; poly(amido amine) [PMID 19643170]; poly(ethylene glycol) [PMID 27021274]; poly(ethylene imine) [PMID 25988281, 28433809]; poly(vinylpyrrolidone) [PMID 27387714]; polybromobiphenyl [PMID 19672399]; polycyclic arene [PMID 28710019].
CASP3 is affected by polyphenol [PMID 12481898, 19490839, 24021570, 26800624, 30529121]; polysaccharide [PMID 23911803]; pomalidomide [PMID 29928335]; ponatinib [PMID 19878872, 29341879]; porphyrins [PMID 26468117]; potassium chromate [PMID 22079256]; potassium dichromate [PMID 14572611, 18547707, 20493934, 21262251, 21515038, 25245570 and 4 more]; prazosin [PMID 26449523]; proanthocyanidin [PMID 29654773]; procyanidin B2 [PMID 21505870]; prodigiosin [PMID 15746575, 31077745]; progesterone [PMID 21933904, 23482746]; propafenone [PMID 22700542]; propamocarb [PMID 26812056]; propofol [PMID 28804952, 36640868]; propranolol [PMID 19106745, 22700542, 35738838]; propylparaben [PMID 24481588]; prostaglandin D2 [PMID 15843042]; prostaglandin E2 [PMID 12837940, 16396944, 25094029]; prostaglandin J2 [PMID 15843042]; protein kinase inhibitor [PMID 21878655, 29105997]; prothiofos [PMID 15064155]; protoporphyrin [PMID 16051694]; psoralen [PMID 31364909]; pterostilbene [PMID 20152895, 20681671, 23313376, 24936659, 25341683, 31139082 and 1 more].
CASP3 is affected by puerarin [PMID 16055262, 18937077, 20416161]; puromycin [PMID 14502240, 21244482]; pyrazinecarboxamide [PMID 28063906]; pyrene [PMID 28803881]; pyrethrins [PMID 27939866, 35321623]; pyridaben [PMID 30818834]; pyrimethamine [PMID 18593930, 19435820, 22700542]; pyrimethanil [PMID 22880100]; pyrogallol [PMID 19000662, 20191265]; pyrovalerone [PMID 28578026]; pyrroles [PMID 30543781]; pyrrolidine dithiocarbamate [PMID 12198114, 18671963, 30086653]; pyrroloquinoline quinone [PMID 31226464]; quartz [PMID 29729927, 35506645]; quercetin [PMID 12672908, 12826665, 12874837, 14505808, 14625852, 14688022 and 98 more]; quercetin 3-O-beta-D-galactopyranoside [PMID 24173369, 25354548]; quercetin 4'-O-beta-D-glucopyranoside [PMID 34116102]; quercitrin [PMID 25193878]; quinacrine [PMID 28720477, 28867437]; quinalphos [PMID 15064155]; quinoline [PMID 18393446, 18645022]; quinolines [PMID 15826604]; quizartinib [PMID 34665271]; radicicol [PMID 12530016]; raloxifene hydrochloride [PMID 17654759, 17962382, 20945400, 22965848, 27999800, 28430601 and 2 more].
CASP3 is affected by razoxane [PMID 10487526, 12714334]; reactive oxygen species [PMID 16124896, 17888894, 19464277, 20523355, 22440610, 22710416 and 2 more]; regorafenib [PMID 29341879, 30801954]; remdesivir [PMID 35417658]; ribavirin [PMID 12760867]; rifampicin [PMID 11958592, 12645856, 17936189, 26775663, 31678598]; rigosertib [PMID 19198627, 21812421, 24471873, 25316768, 25472472, 26008977]; rimonabant [PMID 29410032]; risperidone [PMID 22700542]; ritonavir [PMID 10551732]; roflumilast [PMID 33757793]; romidepsin [PMID 15014036, 18223231, 34665271]; ropinirole [PMID 18242171]; rosuvastatin calcium [PMID 21478229]; rotenone [PMID 10973919, 11078377, 11078378, 12177198, 12496265, 14622122 and 58 more]; rottlerin [PMID 19662097, 21362627, 22410117, 22902833]; rubimaillin [PMID 19716835]; rubitecan [PMID 21695227]; rucaparib [PMID 30612311]; ruthenium atom [PMID 17210701, 34896434]; ruthenium molecular entity [PMID 17210701]; ruthenium red [PMID 19631781, 23219522]; rutin [PMID 15975156, 24726691, 28811126]; ruxolitinib [PMID 24883332, 26300391]; safrole [PMID 21591240].
CASP3 is affected by salsolinol [PMID 17996985]; salubrinal [PMID 19735704, 20929985, 21809093, 28986289]; sanguinarine [PMID 19135517, 19346183, 20150630, 22215411, 24345465]; saponin [PMID 12856725, 28088315, 29274434]; sappanchalcone [PMID 21963806, 32590072]; sarpogrelate [PMID 34560070, 35202708]; scoparone [PMID 37449671]; scopoletin [PMID 34979142]; scullcapflavone II; selenic acid [PMID 21215776, 22366233]; selenocystine [PMID 35863474]; selenomethionine [PMID 21215776]; selenomethylselenocysteine [PMID 25321483]; seliciclib [PMID 16140939, 18501396]; selumetinib [PMID 27222248]; senecionine [PMID 29458164]; sepantronium [PMID 31837377, 36623716]; serotonin [PMID 24650663]; sertraline [PMID 24194395, 24865413]; sesquiterpene [PMID 18070620]; sevoflurane [PMID 15915027, 16678324, 18349187, 18852026, 19212262, 19433662 and 9 more]; sibutramine [PMID 27838152]; sildenafil citrate [PMID 20884855]; silibinin [PMID 16777994, 21969006, 25903262, 35158046]; silicon dioxide [PMID 19022359, 21723938, 22245848, 22931364, 27616297, 30698894 and 3 more].
CASP3 is affected by silver molecular entity [PMID 21182908, 29306025, 35385781, 36073799]; simvastatin [PMID 11868908, 12438947, 12557325, 12962723, 14527821, 15200425 and 20 more]; sirolimus [PMID 14502240, 15571967, 15753396, 15767555, 15782132, 15878982 and 12 more]; sirtinol [PMID 20697895, 23881456, 28851138]; sodium arsenite [PMID 15116095, 16447264, 16614167, 16973625, 17202112, 17645694 and 66 more]; sodium benzoate [PMID 11329530, 12540492]; sodium chloride [PMID 33516933]; sodium chromate [PMID 16283527, 19839025]; sodium cyanate [PMID 28400100]; sodium dichromate [PMID 18544562, 19556603, 20298709, 28624442]; sodium disulfite [PMID 33957602]; sodium fluoride [PMID 18696052, 19009284, 19852076, 21340527, 21708216, 23578390 and 3 more]; solanesol [PMID 25645596]; solasodine [PMID 37121296]; sophoraflavanone B [PMID 17716812]; sorafenib [PMID 16007148, 16109713, 16985072, 17909059, 18200035, 18787411 and 15 more]; sotorasib [PMID 31666701]; spermidine [PMID 21349322]; spiro compound [PMID 25320076]; spironolactone [PMID 22700542]; spiruchostatin B [PMID 25078973]; staurosporine [PMID 10663630, 11296547, 12871656, 14642398, 15909127, 16007152 and 40 more]; sterigmatocystin [PMID 32553934]; stilbenoid [PMID 22293408, 22358095, 23059970, 25063218, 25980588]; styrene oxide [PMID 11929631, 12663515, 17662326, 19666080].
CASP3 is affected by sulfaphenazole [PMID 37414240]; sulfasalazine [PMID 12381674, 16322111, 17051331, 19473188, 19859796]; sulfonamide [PMID 15826604]; sulforaphane [PMID 19780897, 22922937, 23518299, 25933243, 26833863, 29407470 and 1 more]; sulindac [PMID 12017300, 15713900, 15946692, 18281123]; sulindac sulfide [PMID 11051267, 12203115, 12414664, 14555707, 15548677, 16886631 and 1 more]; sulindac sulfone [PMID 11051267, 14555707, 15548677]; sunitinib [PMID 21906609, 30031043, 31445075]; suramin [PMID 19448140]; surfactin peptide [PMID 19954742, 34850538]; syringic acid [PMID 33759321, 34523043]; tacrolimus hydrate [PMID 12871656, 15548389, 27606422, 35033536]; talmapimod [PMID 16617327]; tamoxifen [PMID 8650195, 12810152, 14975756, 14990993, 16924424, 19672399 and 6 more]; tanespimycin [PMID 15993848, 17157164, 18194434, 19913524, 22810956, 24189122]; tangeretin [PMID 33058988]; tapentadol [PMID 27317026]; taraxasterol [PMID 35128947]; taurodeoxycholic acid [PMID 12773247]; tazarotene [PMID 16196285]; telmisartan [PMID 18565324]; temozolomide [PMID 19363609, 19435820, 20654599, 22231932, 24126416, 26418950 and 4 more]; teprenone [PMID 34732784]; terbutaline [PMID 12826277]; teriflunomide [PMID 9973483].
CASP3 is affected by tert-butyl hydroperoxide [PMID 12406338, 15496407, 15569404, 15611089, 15877105, 16005169 and 11 more]; testosterone [PMID 12724284, 18030663]; tetrachloro-1,4-benzoquinone [PMID 27989139, 30905860]; tetrachlorocatechol [PMID 19766705]; tetrachloroethene [PMID 23559643]; tetrachlorohydroquinone [PMID 30905860]; tetrachloromethane [PMID 25432964, 29522708, 32063085, 35202708]; tetradifon [PMID 26139245]; tetrahydropalmatine [PMID 20109541]; tetralin [PMID 15737489]; tetramethylpyrazine [PMID 32135237]; tetrathiomolybdate(2-) [PMID 37290678]; thalidomide [PMID 14682394, 15067094]; thapsigargin [PMID 10899114, 12198651, 12871656, 16018998, 16338971, 16357177 and 14 more]; theophylline [PMID 14634331]; thiazoles [PMID 19014919]; thimerosal [PMID 12140745, 15869795, 16273274, 16649253, 17698513, 23145070]; thiopental [PMID 16129983, 18218830]; thioridazine [PMID 21035837]; thiosemicarbazone [PMID 20931265, 24946146]; thiourea [PMID 29803612]; thymidine [PMID 11570579, 16419169]; thymoquinone [PMID 29981725, 31298468, 31433961, 31935363, 34173702, 34627931 and 1 more]; tibolone [PMID 16720731]; ticlopidine [PMID 22700542].
CASP3 is affected by tipifarnib [PMID 15728126]; titanium dioxide [PMID 19783790, 20362650, 20381595, 20541599, 23044362, 23111874 and 7 more]; tofacitinib [PMID 21155605, 22348037, 26300391]; tolclofos-methyl [PMID 15064155]; toosendanin [PMID 23111283, 34742683]; topotecan [PMID 16516327, 19812371, 20457140, 30818834]; trametinib [PMID 33035574]; tranexamic acid [PMID 19539006]; triacetin [PMID 30738890]; triacsin C [PMID 16704987]; triamcinolone [PMID 11734450]; triazoles [PMID 32217108]; tributylstannane [PMID 21626652, 31401084, 33720505, 36319700]; tricetin [PMID 31176653]; trichlorfon [PMID 19631781]; trichloroethene [PMID 22245669, 23559643]; trichostatin A [PMID 15103026, 15781658, 16009488, 16010430, 16865256, 16904634 and 8 more]; triciribine [PMID 29117515]; triclosan [PMID 34681664]; trifloxystrobin [PMID 30818834]; trifluoperazine [PMID 21544200]; trifluridine [PMID 19816940, 30818834]; trimethylamine N-oxide [PMID 25568320]; trimethylenediamine [PMID 17327230]; triphenyl phosphate [PMID 26778350].
CASP3 is affected by triptonide [PMID 28666825, 33045310]; tris(picolinato)chromium [PMID 19376147]; troglitazone [PMID 11218074, 12680223, 14508522, 16820965, 17363128, 18407589 and 4 more]; tropisetron [PMID 34654991]; trovafloxacin [PMID 24097668, 25748550, 30876886, 33609687]; tunicamycin [PMID 12871656, 14747384, 16357177, 16388830, 17553788, 19028522 and 5 more]; tyrphostin AG 1478 [PMID 25841994, 34724321]; ubiquinones [PMID 12880480, 16291239, 24732427]; umbelliferone [PMID 34979142]; uridine [PMID 27374097]; ursodeoxycholic acid [PMID 16432164, 19728331, 21146893, 21362627, 22178905]; ursolic acid [PMID 16012738, 19329757, 20005942]; usnic acid [PMID 22285236, 25078063, 25870318]; valinomycin [PMID 18926839, 28157593]; valproic acid [PMID 15103026, 17088416, 17292431, 17653085, 17963808, 19101580 and 12 more]; valsartan [PMID 12846741]; vanadium molecular entity [PMID 26391003]; vanadyl sulfate [PMID 30407648]; vandetanib [PMID 23799852]; venetoclax [PMID 31837377, 34861246]; vincaleukoblastine [PMID 16545138, 28086195]; vinorelbine [PMID 18516295]; vorinostat [PMID 10597302, 11979447, 12893773, 15173093, 15514602, 15574791 and 25 more]; warfarin [PMID 26206560]; wogonin [PMID 20570612].
CASP3 is affected by wortmannin [PMID 15142122, 17935137, 20104024, 25002221, 31173752, 32802178]; xanthohumol [PMID 15995977, 26297991, 27317025, 30240731, 35229981, 35259468]; xylitol [PMID 32275922]; ytterbium [PMID 19632212]; zearalenone [PMID 19541794, 19705349, 24530352, 29109043, 30668976, 34537261 and 1 more]; zebularine [PMID 19459041, 23320119]; zerumbone [PMID 28987329]; zidovudine [PMID 16601281, 17696246, 17943461, 27238871]; zileuton [PMID 22700542]; zinc acetate [PMID 16357179]; zinc dichloride [PMID 16624386]; zinc molecular entity [PMID 24035972]; zinc oxide [PMID 22112499, 25680694, 27544635]; zinc protoporphyrin [PMID 16051694, 25003661, 27375190, 27815112, 28025122]; zinc pyrithione [PMID 20151177, 21557991]; zinc sulfate [PMID 16799065, 20096349, 27017951, 28803810]; zineb [PMID 17189834]; ziram [PMID 20842346, 22159898]; zoledronic acid [PMID 11986784, 12796698, 17070308, 17562444, 18025282, 18695136 and 7 more].
CASP3 is in a complex with RORA; XIAP.